Pathway: protoporphyrin-IX biosynthesis
Organism: Clostridium botulinum (strain ATCC 19397 / Type A)

Class: Porphyrin-containing compound metabolism

Sub-pathway: coproporphyrinogen-III from 5-aminolevulinate
Step 2 of 4: Porphobilinogen deaminase, gene hemC (CLB_0961), UniProt A7FSG8, EC 2.5.1.61
  4 porphobilinogen + H2O = hydroxymethylbilane + 4 NH4(+) [RHEA:13185]
  Cofactors: dipyrromethane
  Evidence for the pathway: by sequence model
